anthranilate,NADH:oxygen oxidoreductase (1,2-hydroxylating, deaminating, decarboxylating)
KEGG reaction R00823

[Equation]
Anthranilate + Oxygen + NADH + H+ <=> Catechol + Ammonia + CO2 + NAD+

[Compounds]
NAD+ (C00003, C21H28N7O14P2)
NADH (C00004, C21H29N7O14P2)
Oxygen (C00007, O2)
CO2 (C00011, CO2)
Ammonia (C00014, NH3)
H+ (C00080, H)
Catechol (C00090, C6H6O2)
Anthranilate (C00108, C7H7NO2)

[Substrate-product pairs]
NAD+ / NADH (RC00001)
Catechol / Anthranilate (RC00192)

[Pathways]
Aminobenzoate degradation (map00627)
Metabolic pathways (map01100)
Microbial metabolism in diverse environments (map01120)

[Modules]
Anthranilate degradation, anthranilate => catechol (M00637)

[Enzymes]
anthranilate 1,2-dioxygenase (deaminating, decarboxylating) (EC 1.14.12.1)

[Orthologs]
anthranilate 1,2-dioxygenase (deaminating, decarboxylating) large subunit (antA, K05599)
anthranilate 1,2-dioxygenase (deaminating, decarboxylating) small subunit (antB, K05600)
anthranilate 1,2-dioxygenase reductase component (antC, K11311)
anthranilate 1,2-dioxygenase large subunit (andAc, K16319)
anthranilate 1,2-dioxygenase small subunit (andAd, K16320)
anthranilate 1,2-dioxygenase ferredoxin component (andAb, K18248)
anthranilate 1,2-dioxygenase ferredoxin reductase component (andAa, K18249)

[Comment]
NADPH (see R00825)

[Cross-references]
RHEA: 11079

[References]
Eby DM et al. Characterization and evolution of anthranilate 1,2-dioxygenase from Acinetobacter sp. strain ADP1. J Bacteriol 183:109-18 (2001) PMID:11114907
